IRF9+STAT2
Organism: Homo sapiens
Identifier: complex of P52630_Q00978

Regulation collected from pathway and interaction resources:
Signalling regulators without a cited paper, each activates IRF9+STAT2: JAK1, JAK2, JAK3, TYK2 [KEGG-MEDICUS]

Intercellular roles and location: intracellular